3,4-dihydroxymandelonitrile beta-D-glucose biosynthesis (MetaCyc pathway; reactions matched in BKMS-react)

- hydroxymandelonitrile glucosyltransferase (EC 2.4.1.178): UDP-alpha-D-glucose + (R)-3,4-dihydroxymandelonitrile = (R)-3,4-dihydroxymandelonitrile beta-D-glucoside + UDP + H+
   note: natural substrates
   ids: MetaCyc RXN-13598
Gene names in square brackets are Swiss-Prot proteins with that EC number.